Reaction: CO2 + N-hydroxy-L-isoleucine + 2 NADP(+) + 3 H2O = L-isoleucine + 2 O2 + 2 NADPH
Not balanced or not checked.
Compounds:
- CO2 (MNXM13; chebi:16526), CO2, charge 0, SMILES O=C=O
- N-hydroxy-L-isoleucine (MNXM3068; chebi:61131), C6H12NO3, charge -1, SMILES CC[C@H](C)[C@H](NO)C(=O)[O-]
- NADP(+) (MNXM5; chebi:58349), C21H25N7O17P3, charge -3, SMILES NC(=O)C1=CC=C[N+]([C@@H]2O[C@H](COP(=O)([O-])OP(=O)([O-])OC[C@H]3O[C@@H](N4C=NC5=C4N=CN=C5N)[C@H](OP(=O)([O-])[O-])[C@@H]3O)[C@@H](O)[C@H]2O)=C1
- H2O (WATER; mnx:WATER), H2O, charge 0, SMILES [H]O[H]
- L-isoleucine (MNXM728337; chebi:58045), C6H13NO2, charge 0, SMILES CC[C@H](C)[C@H]([NH3+])C(=O)[O-]
- O2 (MNXM735438; chebi:15379), O2, charge 0, SMILES O=O
- NADPH (MNXM738702; chebi:57783), C21H26N7O17P3, charge -4, SMILES NC(=O)C1=CN([C@@H]2O[C@H](COP(=O)([O-])OP(=O)([O-])OC[C@H]3O[C@@H](N4C=NC5=C4N=CN=C5N)[C@H](OP(=O)([O-])[O-])[C@@H]3O)[C@@H](O)[C@H]2O)C=CC1

The same reaction in each source database:
- SABIO-RK: 2 H+ + L-Isoleucine + 2 NADPH + 2 O2 = 3 H2O + 2 NADP+ + CO2 + N-Hydroxy-L-isoleucine

Names: valine N-monooxygenase
EC numbers: 1.14.14.38 (valine N-monooxygenase)
Source identifiers: SABIO-RK 13333
MetaNetX MNXR131954
